(R)-mevalonate biosynthesis in Gallus gallus (Chicken)

Class: Metabolic intermediate biosynthesis

Sub-pathway: (R)-mevalonate from acetyl-CoA
Step 2 of 3: Hydroxymethylglutaryl-CoA synthase, cytoplasmic, gene HMGCS1, UniProt P23228, EC 2.3.3.10
  acetoacetyl-CoA + acetyl-CoA + H2O => (3S)-3-hydroxy-3-methylglutaryl-CoA + CoA + H(+) [RHEA:10188] PMID:7696316
  Location: Cytoplasm
